Bifunctional UDP-N-acetylglucosamine 2-epimerase/N-acetylmannosamine kinase (gene GNE, UniProt Q9Y223, HMDBP00332, locus 9p13.3); also called ManAc kinase, N-acetylmannosamine kinase, UDP-GlcNAc-2-epimerase, UDP-GlcNAc-2-epimerase/ManAc kinase, UDP-N-acetylglucosamine 2-epimerase, Uridine diphosphate-N-acetylglucosamine-2-epimerase, SubName: UDP-N-acetylglucosamine 2-epimerase/N-acetylmannosamine kinase

Organism: Homo sapiens
Type: enzyme
EC: 3.2.1.183, 2.7.1.60
Location: Cytoplasm
General function: Involved in ATP binding
Specific function: Regulates and initiates biosynthesis of N-acetylneuraminic acid (NeuAc), a precursor of sialic acids. Plays an essential role in early development (By similarity). Required for normal sialylation in hematopoietic cells. Sialylation is implicated in cell adhesion, signal transduction, tumorigenicity and metastatic behavior of malignant cells.
Domains: Epimerase_2 (PF02350), ROK (PF00480)

Reactions:
reaction R00414 (experimental data)
Adenosine triphosphate + N-acyl-D-mannosamine = ADP+N-acyl-D-mannosamine 6-phosphate (experimental data)
reaction R02705 (experimental data)

Associated metabolites:
N-Acetyl-D-mannosamine 6-phosphate; N-Acetylmannosamine; Uridine diphosphate-N-acetylglucosamine; N-Acetyl-D-glucosamine; N-Acetylneuraminic acid; Neuraminic acid; Cytidine; Uridine 5'-diphosphate; Adenosine triphosphate; ADP; Water

Pathways:
Amino sugar and nucleotide sugar metabolism (map00520); Amino Sugar Metabolism (SMP00045); G(M2)-Gangliosidosis: Variant B, Tay-sachs disease (SMP00534); N-acetylneuraminate biosynthesis; Salla Disease/Infantile Sialic Acid Storage Disease (SMP00240); Sialuria or French Type Sialuria (SMP00216); Tay-Sachs Disease (SMP00390)

Gene Ontology:
Biological process: cell adhesion; lipopolysaccharide biosynthetic process; N-acetylglucosamine biosynthetic process; N-acetylneuraminate biosynthetic process; N-acetylneuraminate metabolic process; UDP-N-acetylglucosamine metabolic process
Cellular component: cytoplasm; cytosol
Function: catalytic activity; udp-n-acetylglucosamine 2-epimerase activity; racemase and epimerase activity, acting on carbohydrates and derivatives; racemase and epimerase activity; isomerase activity; phosphotransferase activity, alcohol group as acceptor; atp binding; adenyl ribonucleotide binding; adenyl nucleotide binding; purine nucleoside binding; nucleoside binding; transferase activity, transferring phosphorus-containing groups; transferase activity; binding
Molecular function: UDP-N-acetylglucosamine 2-epimerase activity; N-acylmannosamine kinase activity; ATP binding; metal ion binding
Process: amino sugar metabolic process; glucosamine metabolic process; n-acetylglucosamine metabolic process; lipid biosynthetic process; metabolic process; lipid metabolic process; lipopolysaccharide biosynthetic process; udp-n-acetylglucosamine metabolic process; monosaccharide metabolic process; alcohol metabolic process; small molecule metabolic process; primary metabolic process; carbohydrate metabolic process

References:
PMID 14702039, PMID 15489334, PMID 15164053, PMID 10431835, PMID 10330343, PMID 2808337, PMID 10334995, PMID 10356312, PMID 11326336, PMID 11528398, PMID 12325084, PMID 11916006, PMID 12409274, PMID 12177386, PMID 12473753, PMID 12473769, PMID 12473780, PMID 12497639, PMID 12811782, PMID 12913203, PMID 15146476, PMID 11181995, PMID 17597614